(5Z,8Z,11Z,14Z)-eicosatetraenoate + reduced [NADPH--hemoprotein reductase] + O2 = 12-hydroxy-(5Z,8Z,10E,14Z)-eicosatetraenoate + oxidized [NADPH--hemoprotein reductase] + H2O + H(+)
Rhea reaction RHEA:51484

Left side:
- (5Z,8Z,11Z,14Z)-eicosatetraenoate [arachidonate]: CHEBI:32395; formula C20H31O2, charge -1; SMILES CCCCC/C=C\C/C=C\C/C=C\C/C=C\CCCC(=O)[O-]
- reduced [NADPH--hemoprotein reductase]: GENERIC:11964; reactive part FMNH2 (CHEBI:57618)
- O2 [dioxygen]: CHEBI:15379; formula O2, charge 0; SMILES O=O
Right side:
- 12-hydroxy-(5Z,8Z,10E,14Z)-eicosatetraenoate [12-HETE(1−)]: CHEBI:90718; formula C20H31O3, charge -1; SMILES CCCCC/C=C\CC(O)/C=C/C=C\C/C=C\CCCC(=O)[O-]
- oxidized [NADPH--hemoprotein reductase]: GENERIC:11965; reactive part FMN (CHEBI:58210)
- H2O [water]: CHEBI:15377; formula H2O, charge 0; SMILES O
- H(+) [hydron]: CHEBI:15378; formula H, charge 1; SMILES [H+]
Reaction SMILES (left to right): CCCCC/C=C\C/C=C\C/C=C\C/C=C\CCCC(=O)[O-].CC1=C(C)C=C2C(=C1)NC1=C(NC(=O)NC1=O)N2C[C@H](O)[C@H](O)[C@H](O)COP(=O)([O-])[O-].O=O>>CCCCC/C=C\CC(O)/C=C/C=C\C/C=C\CCCC(=O)[O-].CC1=C(C)C=C2C(=C1)/N=C1/C(=O)[N-]C(=O)N=C1N2C[C@H](O)[C@H](O)[C@H](O)COP(=O)([O-])[O-].[H]O[H].[H+]
Status: approved, chemically balanced.

Enzymes curated in Swiss-Prot (1 proteins, 1 organisms):
- Mus musculus (Mouse): Cyp2c37, Cytochrome P450 2C37 (P56654; physiological direction left-to-right; experimental; PMID:9721182)

Literature: PMID:9721182
